IARS1 (isoleucyl-tRNA synthetase)
Signalling relations curated in SPIKE. Organism: Homo sapiens.

- Upstream: MYC activates (+) IARS1 by transcription regulation. MYC putative target genes [Zeller 2006, PMID 17093053]
- Interacts with: BCAR3 (IP) [PMID 17353931]; AKTIP (IP) [PMID 17353931]; EPRS1 (Y2H) [PMID 10913161]; TSC22D1 (IP) [PMID 17353931]; TRAF6 (IP) [PMID 17353931]; MAP3K7 (Y2H) [PMID 14743216, 17145710]; MAP3K3 (Y2H) [PMID 14743216, 17145710]; YWHAZ [PMID 15161933]; VHL (IP) [PMID 17353931]; NFKB2 (Y2H) [PMID 14743216, 17145710]; NFKBIE (Y2H) [PMID 17145710]; NFKBIB (Y2H) [PMID 17145710]; IKBKG (Y2H) [PMID 14743216, 17145710]; SGK1 (IP) [PMID 17353931]; TANK (Y2H) [PMID 14743216, 17145710]; MAGED1 (IP) [PMID 17353931]; GSTK1 (IP) [PMID 17353931]; MAP3K14 (Y2H) [PMID 14743216, 17145710]; MCC (IP) [PMID 17353931]